ENOPH1 (Homo sapiens): relations recorded in Comparative Toxicogenomics Database

ENOPH1 is affected by 2,3,7,8-tetrachlorodibenzodioxine [PMID 21570461, 22574217]; aflatoxin B1 [PMID 19770486, 27153756]; all-trans-retinoic acid [PMID 33167477]; aristolochic acid A [PMID 33212167]; atrazine [PMID 22378314]; benzo[a]pyrene [PMID 30157460]; cadmium dichloride [PMID 24527689]; caffeine [PMID 35688186]; cyclosporin A [PMID 20106945, 25562108]; gallic acid [PMID 34408198]; ivermectin [PMID 32959892]; sunitinib [PMID 31533062]; valproic acid [PMID 17292431, 23179753, 25979313].